Relations of Homo sapiens CEPT1 in KEGG, through Pathway Commons
The pairs below are inferred automatically from reactions and complexes. Any citations are for those, not for the pair itself.

CEPT1 catalyses a step that follows the step catalysed by ENTPD3; LPL [PMID 1969408, 10191259]; PIGG.
CEPT1 catalyses a step that precedes the step catalysed by LRAT [PMID 1503811, 9920938, 10191259, 14596594, 15474300]; PIGG [PMID 10191259, 12221122, 15208306, 15632136].